Organism: Escherichia coli O17:K52:H18 (strain UMN026 / ExPEC)

Member: Ureidoglycolate lyase, gene allA (ECUMN_0546), UniProt B7N960, EC 4.3.2.3
  (S)-ureidoglycolate = urea + glyoxylate [RHEA:11304]
  Cofactors: Ni(2+)
  Function: Catalyzes the catabolism of the allantoin degradation intermediate (S)-ureidoglycolate, generating urea and glyoxylate. Involved in the anaerobic utilization of allantoin as sole nitrogen source. Reinforces the induction of genes involved in the degradation of allantoin and glyoxylate by producing glyoxylate.
  Evidence for the pathway: by sequence model

Sub-pathway: allantoate from (S)-allantoin
Step 1 of 1: Allantoinase, gene allB (ECUMN_0552), UniProt B7N966, EC 3.5.2.5
  (S)-allantoin + H2O = allantoate + H(+) [RHEA:17029]
  Cofactors: Zn(2+)
  Evidence for the pathway: by sequence model

Pathway: (S)-allantoin degradation (nitrogen metabolism) in Escherichia coli O17:K52:H18 (strain UMN026 / ExPEC).
